Shc1: innate immunity interactions
Curated in InnateDB. Organism: Mus musculus.

APP interacts with Shc1 (physical association). anti bait coimmunoprecipitation, fibroblast, embryonic fibroblast cell line, PMID 17384289; affinity chromatography technology, PMID 17384289
CSF3R physically interacts with Shc1 (physical interaction). affinity chromatography technology, pro-B cell, peripheral blood, PMID 15470047
Complex of 3 interactors (physical association). pull down, B cell, spleen, PMID 10748054
Complex of 5 interactors (physical association). anti bait coimmunoprecipitation, B cell, spleen, PMID 10748054
EGFR interacts with Shc1 (physical association). anti bait coimmunoprecipitation, PMID 8887653; pull down, fibroblast, embryonic fibroblast cell line, PMID 7798194
Egfr interacts with Shc1 (physical association). coimmunoprecipitation, renal proximal tubule, PMID 18174162; affinity chromatography technology, PMID 7538132
GRB2 interacts with Shc1 (physical association). genetic interference, PMID 8491186; genetic interference, PMID 8051109; coimmunoprecipitation, PMID 7535773; pull down, mast cell, bone marrow, PMID 7717978; affinity chromatography technology, PMID 10202139
GRB2 physically interacts with Shc1 (physical interaction). gst pull down, B cell, Burkitt lymphoma cell line, PMID 9199344
IL2RB physically interacts with Shc1 (physical interaction). coimmunoprecipitation, lymphocyte, bone marrow cell line, PMID 8700888
INPPL1 interacts with Shc1 (physical association). anti tag coimmunoprecipitation, fibroblast, embryonic fibroblast cell line, PMID 17219406
ITGB7 physically interacts with Shc1 (physical interaction). pull down, PMID 12606711
Il2rb interacts with Shc1 (physical association). coimmunoprecipitation, T cell, T-lymphocyte cell line, PMID 8294403
Phosphorylation of Shc1 by Syk (phosphorylation; Shc1 as enzyme target, Syk as enzyme). in-gel kinase assay, B cell, Burkitt lymphoma cell line, PMID 9199344
Ptpn12 interacts with Shc1 (physical association). anti tag coimmunoprecipitation, fibroblast, embryonic fibroblast cell line, PMID 12052829; affinity chromatography technology, PMID 20697350
SOS1 physically interacts with Shc1 (physical interaction). gst pull down, B cell, Burkitt lymphoma cell line, PMID 9199344
SOS2 physically interacts with Shc1 (physical interaction). gst pull down, B cell, Burkitt lymphoma cell line, PMID 9199344
Shc1 interacts with Adamts1 (physical association). coimmunoprecipitation, aorta, PMID 18633106
Shc1 interacts with Cd22 (physical association). anti bait coimmunoprecipitation, B cell, spleen, PMID 10748054
Shc1 interacts with Csf3r (physical association). anti bait coimmunoprecipitation, myeloid progenitor cell, leukemia cell line, PMID 9824671
Shc1 interacts with Gab1 (physical association). two hybrid, PMID 10871282; coimmunoprecipitation, fibroblast, embryonic fibroblast cell line, PMID 11707404; affinity chromatography technology, PMID 12808090
Shc1 interacts with Grb2 (physical association). anti bait coimmunoprecipitation, PMID 7535773; coimmunoprecipitation, fibroblast, embryonic fibroblast cell line, PMID 8524223; anti bait coimmunoprecipitation, PMID 17673906; coimmunoprecipitation, T cell, T-lymphocyte cell line, PMID 8294403; coimmunoprecipitation, fibroblast, embryonic fibroblast cell line, PMID 11707404; anti tag coimmunoprecipitation, fibroblast, embryonic fibroblast cell line, PMID 9252386; coimmunoprecipitation, mast cell, bone marrow, PMID 7717978; coimmunoprecipitation, renal proximal tubule, PMID 18174162; coimmunoprecipitation, fibroblast, embryonic fibroblast cell line, PMID 17314098; affinity chromatography technology, PMID 20697350; affinity chromatography technology, PMID 7538132
Shc1 interacts with Hspa4 (physical association). coimmunoprecipitation, fibroblast, embryonic fibroblast cell line, PMID 17081113
Shc1 interacts with Ptpre (physical association). coimmunoprecipitation, fibroblast, embryonic fibroblast cell line, PMID 18093973
Shc1 interacts with Sirpa (physical association). coimmunoprecipitation, aorta, PMID 18633106
Shc1 interacts with Sos1 (physical association). anti bait coimmunoprecipitation, PMID 17673906; coimmunoprecipitation, T cell, T-lymphocyte cell line, PMID 8294403
Shc1 interacts with Trim31 (physical association). anti tag coimmunoprecipitation, epithelial cell, embryonic kidney cell line, PMID 19665990; coimmunoprecipitation, small intestine, PMID 19665990
Shc1 physically interacts with Inpp5d (physical interaction). coimmunoprecipitation, pro-B cell, peripheral blood, PMID 15470047; coimmunoprecipitation, PMID 10891441; far western blotting, PMID 8723348
Syk physically interacts with Shc1 (physical interaction). coimmunoprecipitation, B cell, Burkitt lymphoma cell line, PMID 9199344
TOMM20 interacts with Shc1 (physical association). pull down, fibroblast, embryonic fibroblast cell line, PMID 17081113
TOMM22 interacts with Shc1 (physical association). pull down, fibroblast, embryonic fibroblast cell line, PMID 17081113